flavonoid 6-hydroxylase
KEGG ortholog K13267
Symbol: CYP71D9, F6H
EC: 1.14.13.-

Reactions catalysed:
- Liquiritigenin + NADPH + H+ + Oxygen <=> 6,7,4'-Trihydroxyflavanone + NADP+ + H2O (R07711)

Pathways:
- Isoflavonoid biosynthesis (map00943)
- Biosynthesis of secondary metabolites (map01110)

Cross-references:
- R07711

References:
- Latunde-Dada AO et al. Flavonoid 6-hydroxylase from soybean (Glycine max L.), a novel plant P-450 monooxygenase. J Biol Chem 276:1688-95 (2001) DOI: 10.1074/jbc.M006277200 PMID:11027686
